MNXR142817: Dolichyl-phosphate-mannose-glycolipid alpha-mannosyltransferase (liver)

Reaction: Dolichol phosphate, human liver homolog + (alpha-D-Mannosyl)7-beta-D-mannosyl-diacetylchitobiosyldiphosphodolichol, human liver homolog = Dolichyl phosphate D-mannose, human liver homolog + (alpha-D-Mannosyl)6-beta-D-mannosyl-diacetylchitobiosyldiphosphodolichol, human liver homolog
Not balanced or not checked.

The same reaction in each source database:
- BiGG DOLPMT3_Ler (Dolichyl-phosphate-mannose-glycolipid alpha-mannosyltransferase (liver)): H+ + 0.1 Dolichol phosphate, human liver homolog + 0.1 (alpha-D-Mannosyl)7-beta-D-mannosyl-diacetylchitobiosyldiphosphodolichol, human liver homolog = 0.1 Dolichyl phosphate D-mannose, human liver homolog + 0.1 (alpha-D-Mannosyl)6-beta-D-mannosyl-diacetylchitobiosyldiphosphodolichol, human liver homolog
